ISCA1
Organism: Homo sapiens

Complexes listed under this subunit:
ISCA1-ISCA2 mitochondrial iron-sulfur protein assembly complex: ISCA2, ISCA1 [ComplexPortal; PMID 14755292, 25347204, 32311335]